Organism: Saccharomyces cerevisiae S288C
Source: YHTP2008, clusters from affinity purification and mass spectrometry

Subunits:
SWP1
WBP1

Related known complex: Oligosaccharyltransferase complex

Complex: High-throughput cluster 239